alpha-D-Gal-(1->4)-alpha-L-rha-(1->3)-GlcNAc-PP-undecaprenol (cpd47219) in ModelSEED biochemistry

formula C75H123NO21P2, charge -2, mass 1436.738; SMILES CC(=O)N[C@H]1[C@@H](OP(=O)([O-])OP(=O)([O-])OC/C=C(/C)CC/C=C(/C)CC/C=C(/C)CC/C=C(/C)CC/C=C(/C)CC/C=C(/C)CC/C=C(/C)CC/C=C(/C)CC/C=C(\C)CC/C=C(\C)CCC=C(C)C)O[C@H](CO)[C@@H](O)[C@@H]1O[C@@H]1O[C@@H](C)[C@H](O[C@H]2O[C@H](CO)[C@H](O)[C@H](O)[C@H]2O)[C@@H](O)[C@H]1O; InChIKey JXWCSMNRODEJJO-FCOHNJMOSA-L

Synonyms: alpha-D-galactopyranosyl-(1->4)-N-acetyl-alpha-D-glucosaminyl-diphospho-ditrans,octacis-undecaprenol

MetaCyc CPD-23765

Formed in:
- UDP-D-galactopyranose + alpha-L-Rha-(1->3)-alpha-D-GlcNAc-PP-Und <=> UDP + H+ + alpha-D-Gal-(1->4)-alpha-L-rha-(1->3)-GlcNAc-PP-undecaprenol (rxn57155)
Consumed in:
- GDP-mannose + alpha-D-Gal-(1->4)-alpha-L-rha-(1->3)-GlcNAc-PP-undecaprenol <=> GDP + H+ + beta-D-Man-(1->4)-alpha-D-Gal-(1->4)-alpha-L-rha-(1->3)-GlcNAc-PP-Und (rxn59024)